Type: synthetic organic

Targets:
- CB1 receptor [CNR1] (agonist; pEC50 5.0; human; PMID 29259753)
- CB1 receptor [Cnr1] (agonist; pEC50 5.0; rat; PMID 29259753)
- CB2 receptor [CNR2] (agonist, full agonist, selective; pEC50 8.2; human; PMID 29259753)
- CB2 receptor [Cnr2] (agonist, full agonist, selective; pEC50 8.1; rat; PMID 29259753)

Ligand: olorinab